# DKFZp666O0110
Organism: Homo sapiens
Identifier: Q658W2

Regulation collected from pathway and interaction resources:
- INSR (Insulin receptor) acts on DKFZp666O0110 [iPTMnet; PMID 9507031]
- PTK2 (Focal adhesion kinase 1) acts on DKFZp666O0110 [iPTMnet; PMID 7509446]
- RET (Proto-oncogene tyrosine-protein kinase receptor Ret) acts on DKFZp666O0110 [iPTMnet; PMID 9507031]
- SRC (Proto-oncogene tyrosine-protein kinase Src) acts on DKFZp666O0110 [iPTMnet; PMID 9507031]
- Signalling regulators without a cited paper, each acts on DKFZp666O0110: PTK2B [iPTMnet]

Intercellular roles and location: intracellular